Pathway figure: JAK STAT pathway
Paper: Is cancer chemotherapy dying?. M. B. Agarwal. Asian J Transfus Sci. 2016 May;10(Suppl 1):S1-S7. PMC4904747, Figure 16
Text mining of the figure suggests these Homo sapiens genes: JAK2, JAK1, STAT1

Caption: JAK STAT pathway. Ruxolitinib acts on this pathway for treating myeloproliferative neoplasms especially primary myelofibrosis
